Regulon: SCO5570 regulon
Organism: Streptomyces coelicolor A3(2)
Source: Abasy Atlas

Repressed targets (1):
- SCO5570: weak evidence
